# FOXO1
Type: protein
Organism: Homo sapiens
Identifier: Q12778
Protein name: Forkhead box protein O1

Targets:
1. FOXO1 up-regulates Metabolism (phenotype) (indirect). PMID 18391974
2. FOXO1 down-regulates Adipogenesis (phenotype) (indirect). PMID 12530968, PMID 18423396
3. FOXO1 down-regulates PPARGC1A (indirect). PMID 20577053, PMID 16308421
4. FOXO1 down-regulates the activity of STAT3 by binding. PMID 25510553
5. FOXO1 down-regulates the activity of TCF4 by binding. PMID 18250171
6. FOXO1 increases the expression of AGRP by transcriptional regulation (indirect). PMID 28270795
7. FOXO1 increases the expression of BCL2L11 by transcriptional regulation (indirect). PMID 12913110
8. FOXO1 increases the expression of CDKN1B by transcriptional regulation. PMID 30519351
9. FOXO1 increases the expression of CDKN2B by transcriptional regulation (indirect). PMID 17873901
10. FOXO1 increases the expression of CDKN2D by transcriptional regulation (indirect). PMID 17873901
11. FOXO1 increases the expression of FBXO32 by transcriptional regulation (indirect). PMID 15109499, PMID 21798082
12. FOXO1 increases the expression of G6P (protein family) by transcriptional regulation (indirect). PMID 16308421
13. FOXO1 increases the expression of G6PC1 by transcriptional regulation (indirect). PMID 22521266, PMID 18805788, PMID 16308421, PMID 20577053
14. FOXO1 increases the expression of IDH1 by transcriptional regulation. PMID 25648147
15. FOXO1 increases the expression of IGFBP1 by transcriptional regulation (indirect). PMID 10358076
16. FOXO1 increases the expression of NPY by transcriptional regulation (indirect). PMID 28270795
17. FOXO1 increases the expression of PCK1 by transcriptional regulation. PMID 22521266
18. FOXO1 up-regulates the quantity of SMURF1 by transcriptional regulation. PMID 21798082, PMID 15125842
19. FOXO1 increases the expression of TRIM63 by transcriptional regulation (indirect). PMID 21798082, PMID 18612045
20. FOXO1 represses the expression of FSHB by transcriptional regulation (indirect). PMID 24065703
21. FOXO1 represses the expression of GK by transcriptional regulation (indirect). PMID 18805788
22. FOXO1 represses the expression of PDHX by transcriptional regulation. PMID 12488434
23. FOXO1 represses the expression of POMC by transcriptional regulation (indirect). PMID 28270795
24. FOXO1 represses the expression of PPARG by transcriptional regulation (indirect). PMID 16670091